mannobiose (cpd24024) in ModelSEED biochemistry

formula C12H22O11, charge 0, mass 342.0; SMILES OC[C@H]1O[C@@H](O[C@H]2[C@H](O)[C@H](O)C(O)O[C@@H]2CO)[C@@H](O)[C@@H](O)[C@@H]1O; InChIKey GUBGYTABKSRVRQ-KWCWEWCRSA-N

Synonyms: 4-O-D-mannopyranosyl-D-mannose; CPD-13746; beta-1,4-D-mannobiose; beta-D-mannopyranosyl-(1->4)-D-mannopyranose; beta-D-mannopyranosyl-(1->4)-D-mannose

MetaCyc CPD-13746

Formed in:
- H2O + Mannan <=> mannobiose (rxn17892, EC 3.2.1.100)
- H2O [inside] + ATP [inside] + mannobiose [outside] => ADP [inside] + Phosphate [inside] + H+ [inside] + mannobiose [inside] (rxn18548, EC 3.6.3.18)
- H2O + Mannan <=> 2 mannobiose (rxn47007, EC 3.2.1.100)
Consumed in:
- mannobiose <=> 4-O-beta-D-Mannopyranosyl-D-glucopyranose (rxn47963)